MNXR108502: (E)-glutaconate CoA-transferase

Reaction: acetyl-CoA (MNXM1104266) + trans-glutaconate (MNXM733969) = acetate (MNXM26) + (2E)-glutaconyl-CoA (MNXM725881)
Mass and charge balanced.
EC numbers: 2.8.3.12 (glutaconate CoA-transferase)

The same reaction in each source database:
- KEGG R03884 ((E)-glutaconate CoA-transferase): Acetyl-CoA + (E)-Glutaconate <=> Acetate + Glutaconyl-1-CoA
- MetaCyc GLUTACONATE-COA-TRANSFERASE-RXN: acetyl-CoA + (E)-glutaconate <=> acetate + (E)-glutaconyl-CoA
- Rhea 23208: trans-glutaconate + acetyl-CoA = (2E)-glutaconyl-CoA + acetate
- SABIO-RK 3632: Acetyl-CoA + (E)-Glutaconate = Acetate + Glutaconyl-1-CoA
- ModelSEED rxn02740 ((E)-Glutaconate CoA-transferase; (E)-glutaconate:acetyl-CoA CoA-transferase; R03884; acetyl-CoA:(E)-glutaconate CoA-transferase; glutaconate CoA-transferase): Acetyl-CoA + Glutaconic acid = Acetate + Glutaconyl-1-CoA
